Organism: Homo sapiens
Source: CORUM
Cell line: HEK293T cells; U2OS cells
Purification: coimmunoprecipitation; fluorescence technology; blue native page
Reference: PMID 26321642

Subunits (2):
- MT-CO1 (mitochondrially encoded cytochrome c oxidase I): Cytochrome c oxidase subunit 1
- SMIM20 (small integral membrane protein 20): Small integral membrane protein 20

Complex: MITRAC7-COX1 complex
Cytochrome c oxidase, the terminal enzyme of the respiratory chain, is assembled from mitochondria- and nuclear-encoded subunits. The MITRAC complex represents the central assembly intermediate during this process as it receives imported subunits and regulates mitochondrial translation of COX1 mRNA. MITRAC7 is a COX1-specific chaperone that binds newly synthesized COX1 to stabilize the molecule during assembly. Although a lack of MITRAC7 causes turnover of newly synthesized COX1, overabundance of MITRAC7 traps COX1 in the MITRAC assembly intermediate. Hence, MITRAC7 reveals a checkpoint of the cytochrome c oxidase assembly process.
Synonyms: SMIM20-MT-CO1 complex
Functions: mitochondrion; mitochondrial cytochrome c oxidase assembly; cytochrome c biosynthetic process
